UBXN1: innate immunity interactions
Curated in InnateDB. Organism: Homo sapiens.

UBXN1 physically interacts with UBC (physical interaction). protein array, PMID 19285159; pull down, PMID 20351172; pull down, PMID 19285159